Regulated operon: gabP
Organism: Bacillus subtilis 168
Source: DBTBS 4.1

Genes; Synonyms; Direction; Genome position; function, COG ID and conserved groups, where given
gabP; nrg-21; -; 685155..686564; COG1113E
Operon evidence: Genome analysis
Reference: Ferson AE, et al. (1996), Genbank U51115
Comments:
Binding factor
Regulation; Location; Absolute position; Binding seq.(cis-element); Experimental evidence
CodY; Negative; ND; ND; ND
Ferson AE, et al. (1996): DB DP
SigA; Promoter; -40:+9; 686600..686648; AATTTTCGACAAACTGTATATTTATGATAGAGTTTCAATTATCATAATA
Ferson AE, et al. (1996): PE HM
SigA; Promoter; -42:+8; 686589..686638; AAACTGTATATTTATGATAGAGTTTCAATTATCATAATATTCAGTAATGA
Ferson AE, et al. (1996): PE HM
TnrA; Positive; -60:-44; 686651..686667; TGGTATATTTTCTTACA
Ferson AE, et al. (1996): DB DP
Terminator sequence; Absolute position; Position from stop codon; Free energy [kcal/mol]
Downstream of
TCAAATCCTAAACGGCCTGCCGTTTAGGATTTTGTTATTTTCTT >>>>>>>>>> <<<<<<<<<<
gabP
